Targeting the PI3K/Akt signaling pathway in pancreatic B‐cells to enhance their survival and function: An emerging therapeutic strategy for type 1 diabetes
Targeting the PI3K/Akt signaling pathway in pancreatic β‐cells to enhance their survival and function: An emerging therapeutic strategy for type 1 diabetes. Inah Camaya, et al. J Diabetes. 2022 Apr;14(4):247-260. PMC9060113, F1

Overview of PI3K/Akt activation and signalling. The PI3K/Akt cascade begins with extracellular mitogenic cues that stimulate various receptors, such as receptor tyrosine kinases, cytokine receptors, B cell and T cell receptors, integrins, and G‐protein‐coupled receptors. PI3K then binds to the receptor directly, or indirectly via adapter molecules (such as the insulin receptor substrate proteins), thus activating PI3K. Membrane‐bound Ras can also activate PI3K. Subsequently, activated PI3K converts phosphatidylinositol (3,4)‐bisphosphate (PIP2) into phosphatidylinositol (3,4,5)‐trisphosphate (PIP3). Akt then binds to PIP3 at the plasma membrane, which allows phosphoinositide‐dependent protein kinase 1 (PDK1) to phosphorylate Akt at the Thr308 site, thus causing partial Akt activation. This is sufficient to activate mammalian target of rapamycin (mTOR) complex 1 (mTORC1) becomes activated. The mTOR complex 2 (mTORC2) or DNA‐dependent protein kinase (DNA‐PK) must phosphorylate Akt at the Ser473 site for full activation. Activated Akt mediates the inhibitory or stimulatory phosphorylation of its various downstream targets, such as forkhead box protein O (FOXO), glycogen synthase kinase 3 (GSK3β), caspase‐9 and Bcl‐2‐associated death promoter (Bad). Important negative regulators control this signalling cascade. Specifically, phosphatase and tensin homolog (PTEN), which dephosphorylates PIP3 into PIP2, and PH‐domain leucine‐rich‐repeat‐containing protein phosphatases (PHLPP1/2) that dephosphorylates Akt at the Thr308 or Ser473 sites, respectively. Created with BioRender.com

Automatic matches of the figure's words to Homo sapiens gene names (unchecked): PTEN, PDK1, GSK3B, BAD, PHLPP2, PHLPP1
